Curated chemical-gene interactions, Comparative Toxicogenomics Database
Organism: Mus musculus

Interactions in context:
- ABCB11 protein affects the transport of the compound (PMID 11343252)
- AHR gene mutant form results in increased abundance of the compound (PMID 32679164)
- AHR gene mutant form results in increased secretion of the compound (PMID 32679164)
- FECH protein affects the abundance of the compound (PMID 29906468)
- the compound results in increased phosphorylation of and results in decreased activity of GSK3B protein (PMID 20512997)
- IL10 gene mutant form results in increased abundance of the compound (PMID 27580383)
- POR gene mutant form results in increased abundance of the compound (PMID 25034404)
- SMAD3 protein results in increased abundance of the compound (PMID 23034213)

Effects on cell and tissue processes:
- [Cyclosporine affects bile acid and bile salt transport] which results in decreased uptake of the compound, in Liver (PMID 35708773)
- [Dexamethasone affects bile acid biosynthetic process] which results in decreased abundance of the compound, in Ileum (PMID 29222744)
- [Dexamethasone affects bile acid biosynthetic process] which results in decreased abundance of the compound, in Liver (PMID 29222744)
- [[Dexamethasone co-treated with Ibuprofen] affects bile acid biosynthetic process] which results in decreased abundance of the compound, in Liver (PMID 29222744)
- [[Ibuprofen co-treated with Dexamethasone] affects bile acid biosynthetic process] which results in decreased abundance of the compound, in Ileum (PMID 29222744)
- [1-Naphthylisothiocyanate affects bile acid metabolic process] which results in decreased abundance of the compound, in Liver (PMID 32579994)
- [1-Naphthylisothiocyanate affects bile acid metabolic process] which results in decreased abundance of the compound, in Bile (PMID 37348807)
- [1-Naphthylisothiocyanate affects bile acid metabolic process] which results in increased abundance of the compound, in Plasma (PMID 32579994, 37348807)
- [1-Naphthylisothiocyanate affects bile acid metabolic process] which results in increased abundance of the compound, in Liver (PMID 32579994, 37348807)
- [2,3,7,8-tetrachlorodibenzofuran results in increased bile acid metabolic process] which results in increased abundance of the compound, in Intestine, Small (PMID 25768209)
- [Arsenic affects bile acid metabolic process] which results in increased abundance of the compound, in Feces (PMID 39317010)
- [Dichlorodiphenyl Dichloroethylene affects bile acid metabolic process] which results in increased abundance of the compound, in Gallbladder (PMID 28392238)
- [dihydrotanshinone I affects bile acid metabolic process] which results in decreased hydroxylation of the compound, in Microsomes, Liver (PMID 36804361)
- [[enilconazole results in increased modulation of biological quality in another organism] which results in increased bile acid metabolic process] which affects the abundance of the compound, in Serum (PMID 32814239)
- [[Ethinyl Estradiol co-treated with Metformin] affects bile acid metabolic process] which results in increased abundance of the compound, in Plasma (PMID 34058177)
- [Ketoconazole affects bile acid metabolic process] which results in decreased hydroxylation of the compound, in Microsomes, Liver (PMID 36804361)
- SEW2871 inhibits the reaction [[1-Naphthylisothiocyanate affects bile acid metabolic process] which results in decreased abundance of the compound], in Liver (PMID 32579994)
- SEW2871 inhibits the reaction [[1-Naphthylisothiocyanate affects bile acid metabolic process] which results in increased abundance of the compound], in Plasma (PMID 32579994)
- SEW2871 inhibits the reaction [[1-Naphthylisothiocyanate affects bile acid metabolic process] which results in increased abundance of the compound], in Liver (PMID 32579994)
- tectorigenin inhibits the reaction [[1-Naphthylisothiocyanate affects bile acid metabolic process] which results in decreased abundance of the compound], in Bile (PMID 37348807)
- tectorigenin inhibits the reaction [[1-Naphthylisothiocyanate affects bile acid metabolic process] which results in increased abundance of the compound], in Plasma (PMID 37348807)
- tectorigenin inhibits the reaction [[1-Naphthylisothiocyanate affects bile acid metabolic process] which results in increased abundance of the compound], in Liver (PMID 37348807)
- [[triptolide co-treated with Lipopolysaccharides] results in increased bile acid metabolic process] which results in increased abundance of the compound, in Serum (PMID 36328986)
- [[tris(chloroethyl)phosphate affects bile acid metabolic process] which affects the abundance of Bile Acids and Salts] which results in decreased abundance of the compound, in Liver (PMID 35780845)
- [Metformin results in increased bile acid secretion] which results in increased secretion of the compound, in Liver (PMID 34058177)
- [Tetrachlorodibenzodioxin affects bile acid secretion] which results in increased secretion of the compound, in Bile (PMID 29452137)
- 1-(2-cyano-3,12-dioxooleana-1,9-dien-28-oyl) imidazole inhibits the reaction [[NFE2L2 gene mutant form affects canalicular bile acid transport] which results in increased abundance of the compound], in Bile (PMID 32738332)
- [KEAP1 gene mutant form affects canalicular bile acid transport] which results in decreased abundance of the compound, in Bile (PMID 32738332)
- [KEAP1 gene mutant form affects canalicular bile acid transport] which results in decreased abundance of the compound, in Liver (PMID 32738332)
- [NFE2L2 gene mutant form affects canalicular bile acid transport] which results in increased abundance of the compound, in Bile (PMID 32738332)
- [[NFE2L2 gene mutant form affects the susceptibility to 1-(2-cyano-3,12-dioxooleana-1,9-dien-28-oyl) imidazole] which affects canalicular bile acid transport] which results in increased abundance of the compound, in Serum (PMID 32738332)
- [Taurocholic Acid co-treated with the compound co-treated with Taurolithocholic Acid] results in decreased cell population proliferation, in Hepatocytes, Cells, Cultured (PMID 24742700)
- [Atorvastatin affects regulation of bile acid metabolic process] which results in increased abundance of the compound, in Liver (PMID 25278499)
- [Dietary Fats results in decreased regulation of bile acid metabolic process] which results in increased abundance of the compound, in Liver (PMID 29382564)
- [Methamphetamine results in decreased regulation of bile acid metabolic process] which results in increased abundance of the compound, in Cecum (PMID 35688268)
- obeticholic acid promotes the reaction [[Methamphetamine results in decreased regulation of bile acid metabolic process] which results in increased abundance of the compound], in Cecum (PMID 35688268)
- [obeticholic acid results in decreased regulation of bile acid metabolic process] which results in increased abundance of the compound, in Cecum (PMID 35688268)
- [Polystyrenes affects regulation of bile acid metabolic process] which results in decreased abundance of the compound, in Liver (PMID 38291899)
- Streptozocin promotes the reaction [[Dietary Fats results in decreased regulation of bile acid metabolic process] which results in increased abundance of the compound], in Liver (PMID 29382564)
- [Doxorubicin affects steroid metabolic process] which affects the abundance of the compound, in Serum (PMID 36587877)
- fuzi drug herbal affects the reaction [[Doxorubicin affects steroid metabolic process] which affects the abundance of the compound], in Serum (PMID 36587877)
- Huang Qi affects the reaction [[Doxorubicin affects steroid metabolic process] which affects the abundance of the compound], in Serum (PMID 36587877)
- [Huang Qi co-treated with fuzi drug herbal] affects the reaction [[Doxorubicin affects steroid metabolic process] which affects the abundance of the compound], in Serum (PMID 36587877)

Compound: Taurochenodeoxycholic Acid (MeSH D013655)
